Reaction: S-Adenosyl-L-methionine + DNA <-> S-Adenosyl-L-homocysteine + 5-Methylcytosine (in DNA) (SABIO-RK)